LGALS3BP: pathway-derived functional interactions
Reactome functional interaction network. Organism: Homo sapiens.

- LGALS3BP is acted on by [expression control] STAT1.